Compound: 2-Deoxy-D-gluconate
KEGG compound C02782

## Properties
- Formula: C6H12O6
- Exact mass: 180.0634
- Mol weight: 180.16

## Reactions
- 2-Deoxy-D-gluconate + NAD+ <=> 3-Dehydro-2-deoxy-D-gluconate + NADH + H+ (R04049, EC 1.1.1.125)

## Cross-references
- PubChem: 5733
- NIKKAJI: J22.599A
